Drug: Daniplestim (USAN/INN)
KEGG drug D03645

Properties:
Formula: C564H909N161O166S5
Exact mass: 12753.6241
Mol weight: 12761.57
Type: Peptide
Sequence: ANCSIMIDEI IHHLKRPPNP LLDPNNLNSE DMDILMERNL RTPNLLAFVR AVKHLENASG IEAILRNLQP CLPSATAAPS RHPIIIKAGD WQEFREKLTF YLVTLEQAQE QQ (Disulfide bridge: 3-71)

Efficacy:
Antineutropenic, Hematopoietic stimulant

Targets:
IL3RA (CD123)

Pathways of the targets:
Cytokine-cytokine receptor interaction (hsa04060)
Apoptosis (hsa04210)
JAK-STAT signaling pathway (hsa04630)
Hematopoietic cell lineage (hsa04640)

Classification:
Target-based classification of drugs > Cytokines and receptors > Cytokine receptors > Interleukin receptors > IL3RA (CD123)

Comment:
interleukin 3 (IL3) analog

Cross-references:
CAS: 161753-30-6
PubChem: 17397745
